Data on one enzyme class from the literature (BRENDA) (part 3 of 3)

Enzyme: EC 3.1.1.41: cephalosporin-C deacetylase.
Protein in Bacillus subtilis SIL3: studied in [Ma 2016]

References:
[Ma 2016] Ma, X.; Zhu, Y.; Sun, M.; Yang, S.; Su, E.; Wei, D. High-level expression of Cephalosporin C deacetylase from Bacillus subtilis SIL3 in Escherichia coli by a multilevel collaborative strategy (2016), Biochem. Eng. J., 114, 183-190 .